# gonadotropin-releasing hormone receptor
KEGG ortholog K04280
Symbol: GNRHR

## Pathways
- Neuroactive ligand-receptor interaction (map04080)
- Hormone signaling (map04081)
- map04900 (map04900)
- GnRH signaling pathway (map04912)

## Diseases
- Hypogonadotropic hypogonadism (H00255)

## Functional classification
- KEGG Orthology (KO) > Brite Hierarchies > Protein families: signaling and cellular processes > G protein-coupled receptors
- G protein-coupled receptors > Rhodopsin family > Peptide > Gonadotropin-releasing hormone (GnRH)

## Genes in model organisms
- Homo sapiens (human): GNRHR
- Mus musculus (house mouse): Gnrhr
- Drosophila melanogaster (fruit fly): CrzR, AkhR
- Caenorhabditis elegans (nematode): gnrr-1
- Rattus norvegicus (rat): Gnrhr
- Danio rerio (zebrafish): gnrhr4, gnrhr2, gnrhr1, gnrhr3

## Cross-references
- GO: 0004968
- TC: 9.A.14.10.1

## References
- Kakar SS et al. Cloning, sequencing, and expression of human gonadotropin releasing hormone (GnRH) receptor. Biochem Biophys Res Commun 189:289-95 (1992) PMID:1333190
